Dodemorph: biotransformation pathway (enviPath, EAWAG-SOIL)

The aerobic degradation rate of dodemorph acetate was studied in one study at a temperature of 24- 26 °C, with a single application rate of 4.125 kg as/ha using a non-formulated product. In another study the degradation of dimethylmorpholine was investigated in one soil type using a temperature of 20 ± 2°C with a single application rate of 0.150 kg as/ha using a non-formulated product. Under aerobic conditions, dodemorph acetate degrades to bound residues, some minor metabolites (only 2,6-dimethylmorpholine >5%) and CO2. Under aerobic conditions, 2,6-dimethylmorpholine further degrades to bound residues and CO2.